Possible Homo sapiens genes, matched automatically to the figure's text: TYR

Caption: Biosynthetic pathway of salidroside (Ma et al. ). Phe l-phenylalanine, Tyr l-tyrosine, PAL phenylalanine ammonia-lyase, TyrDC tyrosine decarboxylase, 4-HPAA 4-hydroxyphenylacetaldehyde
Paper: Biotechnological approaches to enhance salidroside, rosin and its derivatives production in selected Rhodiola spp. in vitro cultures. Marta Grech-Baran, et al. Phytochem Rev. 2015;14(4):657-674. PMC4513219, F1
Pathway figure: Biosynthetic pathway of salidroside (Ma et al
